DAL5 (SGD:S000003913)
GO-CAM causal activity model. Organism: Saccharomyces cerevisiae S288C.

Annotated activities:
- DAL5 has allantoate transmembrane transporter activity [mutant phenotype: PMID 3275614]
- DAL5 has dipeptide transmembrane transporter activity [genetic interaction: PMID 17693598]
- DAL5 acts in tripeptide transport [mutant phenotype: PMID 16429164]
- DAL5 acts in allantoate transport [mutant phenotype: PMID 3275614]
- DAL5 acts in dipeptide transport [mutant phenotype: PMID 16429164]
Other statements:
- DAL5 (located in cell periphery) [high throughput direct assay: PMID 26928762]
- DAL5 (located in fungal-type vacuole) [high throughput direct assay: PMID 26928762]
- DAL5 (located in plasma membrane) [mutant phenotype: PMID 3275614]